EC 2.1.1.113: site-specific DNA-methyltransferase (cytosine-N(4)-specific)

Other names: modification methylase, restriction-modification system; N(4)-cytosine-specific DNA methylase
Class: Transferases (EC 2.-.-.-) > Transferring one-carbon groups (EC 2.1.-.-) > Methyltransferases (EC 2.1.1.-)
Reaction catalysed:
- a 2'-deoxycytidine in DNA + S-adenosyl-L-methionine = an N(4)-methyl-2'-deoxycytidine in DNA + S-adenosyl-L-homocysteine + H(+)
Rhea reactions: a 2'-deoxycytidine in DNA + S-adenosyl-L-methionine = an N(4)-methyl-2'-deoxycytidine in DNA + S-adenosyl-L-homocysteine + H(+) (RHEA:16857)
Comments:
- This is a large group of enzymes, the majority of which, with enzymes of similar site specificity listed as EC 3.1.21.3, EC 3.1.21.4 and EC 3.1.21.5, form so-called restriction-modification systems.
- See the REBASE database for a complete list of these enzymes: http://rebase.neb.com/rebase/

Swiss-Prot proteins (24 in 17 organisms):
- Anabaena variabilis: avaIM (P0A462)
- Bacillus amyloliquefaciens (Bacillus velezensis): bamHIM (P23941), bamHIIM (P18051)
- Bacillus sp. (strain NEB-606): bslIM (Q9LAI2)
- Bacillus subtilis: bglIM (O68556), bglIIM (Q45489)
- Citrobacter freundii: cfrBIM (Q04845), cfr9IM (P14243)
- Geobacillus stearothermophilus (Bacillus stearothermophilus): bsoBIM (P70986)
- Kocuria varians (Micrococcus varians): mvaIM (P14244)
- Marchantia polymorpha (Common liverwort) (Marchantia aquatica): DN4MT1A (A0A2R6X3K9), DN4MT1B (A0A2R6X3L5)
- Methanocaldococcus jannaschii (strain ATCC 43067 / DSM 2661 / JAL-1 / JCM 10045 / NBRC 100440) (Methanococcus jannaschii): mjaIM (Q58392), mjaIIM (Q58843), mjaVM (Q58893), mjaVIM (Q58606)
- Methanothermobacter thermautotrophicus (Methanobacterium thermoformicicum): mthZIM (P29568)
- Methanothermobacter wolfeii (Methanobacterium wolfei): mwoIM (O59647)
- Nostoc sp. (strain PCC 7120 / SAG 25.82 / UTEX 2576): avaIM (P0A461)
- Proteus hauseri: pvuIIM (P11409)
- Serratia marcescens: smaIM (P14230)
- Streptomyces caespitosus: scaIM (O52692)
- Streptomyces fimbriatus: sfiIM (O52513)
- Xanthomonas campestris pv. cyanopsidis: xcyIM (P30774)
